Alpha-mannosidase 2 (gene MAN2A1, UniProt Q16706, HMDBP00867, locus 5q21-q22); also called AMan II, Golgi alpha-mannosidase II, Man II, Mannosidase alpha class 2A member 1, Mannosyl-oligosaccharide 1,3-1,6-alpha-mannosidase

Organism: Homo sapiens
EC: 3.2.1.114
Location: Golgi apparatus membrane; Single-pass type II membrane protein
General function: Involved in catalytic activity
Specific function: Catalyzes the first committed step in the biosynthesis of complex N-glycans. It controls conversion of high mannose to complex N-glycans; the final hydrolytic step in the N-glycan maturation pathway.
Domains: Alpha-mann_mid (PF09261), Glyco_hydro_38 (PF01074), Glyco_hydro_38C (PF07748)

Reactions
reaction R05984 (experimental data)

Pathways
N-Glycan biosynthesis (map00510); protein glycosylation

Associated metabolites
D-Mannose; Water

Gene Ontology
Biological process: liver development; lung alveolus development; post-translational protein modification; protein N-linked glycosylation via asparagine; in utero embryonic development; mitochondrion organization; respiratory gaseous exchange; N-glycan processing; mannose metabolic process; vacuole organization
Cellular component: integral to membrane; Golgi membrane
Function: ion binding; cation binding; metal ion binding; binding; catalytic activity; hydrolase activity; transition metal ion binding; zinc ion binding; carbohydrate binding; hydrolase activity, acting on glycosyl bonds; hydrolase activity, hydrolyzing o-glycosyl compounds; alpha-mannosidase activity; mannosidase activity
Molecular function: metal ion binding; zinc ion binding; carbohydrate binding; hydrolase activity, hydrolyzing N-glycosyl compounds; mannosyl-oligosaccharide 1,3-1,6-alpha-mannosidase activity
Process: metabolic process; primary metabolic process; carbohydrate metabolic process; small molecule metabolic process; alcohol metabolic process; monosaccharide metabolic process; hexose metabolic process; mannose metabolic process

References
PMID 16335952, PMID 8524845